Transcriptional Targets of Mutant FOXL2 in Granulosa Cell Tumours
The Transcriptional Targets of Mutant FOXL2 in Granulosa Cell Tumours. Roseanne Rosario, et al. PLoS One. 2012;7(9):e46270. PMC3460904, F7

Figure schematically highlights those genes in the TGF-β pathway that are regulated by mutant FOXL2. All genes in magenta show increase in expression, genes in green show decrease in expression.

Possible Homo sapiens genes, matched automatically to the figure's text: NODAL, INHBA, FST, AR, SMAD2, SMAD6, SMURF2, SMURF1, SMAD7, SMAD3, SMAD4, ID1, ID3, ID2
